MNXR103996: Fatty acid retinol exchange

Reaction: Fatty acid retinol (MNXM6266) [side 1] = Fatty acid retinol (MNXM6266) [side 2]
Mass and charge balanced. Transport between compartments.
Compounds:
- Fatty acid retinol (MNXM6266; biggM:retfa)

The same reaction in each source database:
- BiGG EX_retfa_e (Fatty acid retinol exchange): Fatty acid retinol [model boundary] = Fatty acid retinol [extracellular]
- BiGG RETFAt (Fatty acid retinol efflux): Fatty acid retinol [extracellular] = Fatty acid retinol [cytosol]
- BiGG SK_retfa_c (Sink retfa): Fatty acid retinol [model boundary] = Fatty acid retinol [cytosol]
